Curated chemical-gene interactions, Comparative Toxicogenomics Database
Organism: Homo sapiens

The compound results in increased expression of protein:
- CCL3, CCL4, IL1B, IL6, TNF (PMID 19874226)

Interactions in context:
- Tigecycline inhibits the reaction [the compound results in increased expression of CCL3 protein] (PMID 19874226)
- Tigecycline inhibits the reaction [the compound results in increased expression of CCL4 protein] (PMID 19874226)
- the compound results in increased expression of and results in increased secretion of IFNG protein (PMID 23640863)
- Tigecycline inhibits the reaction [the compound results in increased expression of IL1B protein] (PMID 19874226)
- the compound results in increased expression of and results in increased secretion of IL2 protein (PMID 23640863)
- Tigecycline inhibits the reaction [the compound results in increased expression of IL6 protein] (PMID 19874226)
- Tigecycline inhibits the reaction [the compound results in increased expression of TNF protein] (PMID 19874226)

Effects on cell and tissue processes:
- the compound results in increased cell population proliferation, in T-Lymphocytes (PMID 19874226)
- Tigecycline inhibits the reaction [the compound results in increased cell population proliferation], in T-Lymphocytes (PMID 19874226)

Compound: enterotoxin F, Staphylococcal (MeSH C030107)
